THA_1503 - Thermotogales
Thermotogales, RegPrecise 3

Biological process: Multidrug resistance; Multidrug efflux
Regulator family: GntR/Others
Regulator type: Transcription factor
Genomes: Fervidobacterium nodosum Rt17-B1 (4 genes); Thermosipho melanesiensis BI429 (4 genes); Petrotoga mobilis SJ95 (4 genes); Thermotoga lettingae TMO (4 genes); Thermosipho africanus TCF52B (4 genes); Thermotogales bacterium TBF 19.5.1 (4 genes)
Most common sites: AGTGTTATATAATTATATAACACT, TGTGTTATACTTATATAGAACAAT, TGTGTTATAGTTAAATATAACAAC, AGTGTTCTAATAATATAGAACAAT, TGTGTTATACTTTTATAGAACACT, AGTGTTCTAATAAAGTAGAACACT

Regulated gene orthologs, most conserved first:
- THA_1504 (hypothetical protein): 6 of 6 genomes (Fnod_0542, Tmel_1358, Pmob_0665, Tlet_0734, THA_1504, Kole_0655)
- THA_1503 (Transcriptional regulator, GntR family): 6 of 6 genomes (Fnod_0541, Tmel_1357, Pmob_0664, Tlet_0735, THA_1503, Kole_0656)
- THA_1502 (ABC transporter, permease protein): 6 of 6 genomes (Fnod_0540, Tmel_1356, Pmob_0663, Tlet_0736, THA_1502, Kole_0657)
- THA_1501 (ABC transporter, ATP-binding protein): 6 of 6 genomes (Fnod_0539, Tmel_1355, Pmob_0662, Tlet_0737, THA_1501, Kole_0658)
